TEX10: innate immunity interactions
Curated in InnateDB. Organism: Homo sapiens.

- RNF2 (RING1B) physically associates with TEX10 (physical association). anti bait coimmunoprecipitation, epithelial cell, prostate gland, PMID 24457600